WWP1: innate immunity interactions
Curated in InnateDB. Organism: Homo sapiens.

- EZH2 interacts with WWP1 (physical association). anti bait coimmunoprecipitation, epithelial cell, prostate gland, PMID 24457600; affinity chromatography technology, PMID 24457600
- SMAD2 interacts with WWP1 (physical association). anti tag coimmunoprecipitation, kidney cell line, PMID 15946939; affinity chromatography technology, PMID 15221015; affinity chromatography technology, PMID 15359284
- SMAD3 interacts with WWP1 (physical association). anti tag coimmunoprecipitation, kidney cell line, PMID 15946939; affinity chromatography technology, PMID 15221015; affinity chromatography technology, PMID 15359284
- SMAD4 interacts with WWP1 (physical association). anti tag coimmunoprecipitation, kidney cell line, PMID 15946939; affinity chromatography technology, PMID 15359284
- WWP1 interacts with CPSF6 (physical association). pull down, T cell, embryonic kidney cell line, PMID 16189514; affinity chromatography technology, PMID 16189514
- WWP1 interacts with Smad7 (physical association). anti tag coimmunoprecipitation, kidney cell line, PMID 15946939; two hybrid, PMID 15359284